1-amino-2-phosphorylethylphosphonate (cpd23665) in ModelSEED biochemistry

formula C2H7NO7P2, charge -2, mass 221.0; SMILES [NH3+]C(COP(=O)([O-])[O-])P(=O)([O-])O; InChIKey AJBXZWTWPNKINS-UHFFFAOYSA-L

Synonyms: AP-EP

MetaCyc CPD-12971

Formed in:
- L-Glutamate + H+ + 1-keto-2-phosphorylethylphosphonate => 2-Oxoglutarate + 1-amino-2-phosphorylethylphosphonate (rxn22312, EC 2.6.1.-)
Consumed in:
- 1-amino-2-phosphorylethylphosphonate + Charged-LEU-tRNAs <=> Phosphate + H+ + [1-(2-amino-4-methylpentanamido)ethenyl]phosphonate + LEU-tRNAs (rxn22313, EC 2.3.2.-)
- H2O + 1-amino-2-phosphorylethylphosphonate => Phosphate + NH3 + H+ + hydrogen acetylphosphonate (rxn58508)
- 1-amino-2-phosphorylethylphosphonate => Phosphate + 1-aminoethenylphosphonate (rxn59975)